Ligand: ricolinostat
Type: synthetic organic

Targets:
1. histone deacetylase 1 [HDAC1] (inhibitor, inhibition; pIC50 7.2; human; PMID 22262760)
2. histone deacetylase 2 [HDAC2] (inhibitor, inhibition; pIC50 7.3; human; PMID 22262760)
3. histone deacetylase 3 [HDAC3] (inhibitor, inhibition; pIC50 7.3; human; PMID 22262760)
4. histone deacetylase 6 [HDAC6] (inhibitor, inhibition, selective; pIC50 8.3; human; PMID 22262760)
5. histone deacetylase 8 [HDAC8] (inhibitor, inhibition; pIC50 7.0; human; PMID 22262760)